Drug metabolism - cytochrome P450 in Kluyveromyces lactis NRRL Y-1140
Subsystem of OptFlux repository model iOD907, a genome-scale metabolic model of Kluyveromyces lactis NRRL Y-1140. It holds 5 reactions and 6 genes.

- C00001 H2O + C07645 Aldophosphamide + C00003 NAD+ <-> C00004 NADH + C07646 Carboxyphosphamide + C00080 H+ in the mitochondrial. R08282 C4 (Aldophosphamide+NAD++H2O<=>Carboxyphosphamide+NADH+H+) (EC 1.2.1.5), encoded by ALD4_KLULA_KLLA0F00440g or ALD5_KLULA_KLLA0C07777g.
- C00001 H2O + C07645 Aldophosphamide + C00006 NADP+ <-> C07646 Carboxyphosphamide + C00005 NADPH + C00080 H+ in the mitochondrial. R08283 C4 (Aldophosphamide+NADP++H2O<=>Carboxyphosphamide+NADPH+H+) (EC 1.2.1.5), encoded by ALD4_KLULA_KLLA0F00440g or ALD5_KLULA_KLLA0C07777g.
- C00001 H2O + C07645 Aldophosphamide + C00003 NAD+ <-> C00004 NADH + C07646 Carboxyphosphamide + C00080 H+ in the cytoplasmic. R08282 C3 (Aldophosphamide+NAD++H2O<=>Carboxyphosphamide+NADH+H+) (EC 1.2.1.5), encoded by ALD4_KLULA_KLLA0F00440g or ALD5_KLULA_KLLA0C07777g.
- C00001 H2O + C07645 Aldophosphamide + C00006 NADP+ <-> C07646 Carboxyphosphamide + C00005 NADPH + C00080 H+ in the cytoplasmic. R08283 C3 (Aldophosphamide+NADP++H2O<=>Carboxyphosphamide+NADPH+H+) (EC 1.2.1.5), encoded by ALD4_KLULA_KLLA0F00440g or ALD5_KLULA_KLLA0C07777g.
- C00005 NADPH + C00080 H+ + C00007 Oxygen + C07108 Tamoxifen -> C16545_Tamoxifen N-oxide_C26H29NO2 + C00001 H2O + C00006 NADP+ in the cytoplasmic. R08266 C3 (Tamoxifen+Oxygen+NADPH+H+=>TamoxifenN-oxide+NADP++H2O) (EC 1.14.13.8), encoded by FMO1B_KLULA_KLLA0B14619g or FMO1C_KLULA_KLLA0F19470g or FMO1_KLULA_KLLA0A09229g or FMO2_KLULA_KLLA0D07414g.